A glycan

Properties
  Mass: 633.6
  Composition: (Gal)1 (Glc)1 (Neu5Ac)1

Name of this glycan: Sialyllactose
KEGG glycan G02364
Also called: (Gal)1 (Glc)1 (Neu5Ac)1

Cross-references
  CCSD
  GlyTouCan: G38552LX
  JCGGDB: JCGG-STR006953
